Reaction: NADH + H(+) + 1,2-dihydroxydibenzothiophene = 1,2-Dihydrodibenzothiophene-1alpha,2alpha-diol + NAD(+)
Mass and charge balanced.
Compounds:
- NADH (MNXM10; chebi:57945), C21H27N7O14P2, charge -2, SMILES NC(=O)C1=CN([C@@H]2O[C@H](COP(=O)([O-])OP(=O)([O-])OC[C@H]3O[C@@H](N4C=NC5=C4N=CN=C5N)[C@H](O)[C@@H]3O)[C@@H](O)[C@H]2O)C=CC1
- H(+) (MNXM1; mnx:PROTON), H, charge 1, SMILES [H+]
- 1,2-dihydroxydibenzothiophene (MNXM4218; chebi:17212), C12H8O2S, charge 0, SMILES OC1=CC=C2SC3=C(C=CC=C3)C2=C1O
- 1,2-Dihydrodibenzothiophene-1alpha,2alpha-diol (MNXM736352; chebi:182624), C12H10O2S, charge 0, SMILES O[C@@H]1C=CC2=C(C3=C(C=CC=C3)S2)[C@@H]1O
- NAD(+) (MNXM8; chebi:57540), C21H26N7O14P2, charge -1, SMILES NC(=O)C1=CC=C[N+]([C@@H]2O[C@H](COP(=O)([O-])OP(=O)([O-])OC[C@H]3O[C@@H](N4C=NC5=C4N=CN=C5N)[C@H](O)[C@@H]3O)[C@@H](O)[C@H]2O)=C1

The same reaction in each source database:
- KEGG: cis-1,2-Dihydroxy-1,2-dihydrodibenzothiophene + NAD+ <=> 1,2-Dihydroxydibenzothiophene + NADH + H+

Names: cis-1,2-dihydroxy-1,2-dihydrodibenzothiophene:NAD+ oxidoreductase; dibenzothiophene dihydrodiol dehydrogenase
EC numbers: 1.3.1.60 (dibenzothiophene dihydrodiol dehydrogenase)
Source identifiers: KEGG R05310
MetaNetX MNXR149185
